Reaction: urate + CO2 + succinate = 2-oxoglutarate + xanthine + O2
Mass and charge balanced.
Compounds:
- urate (MNXM1105965; chebi:17775), C5H4N4O3, charge 0, SMILES O=C1NC(=O)C2=C(N1)NC(=O)N2
- CO2 (MNXM13; chebi:16526), CO2, charge 0, SMILES O=C=O
- succinate (MNXM25; chebi:30031), C4H4O4, charge -2, SMILES O=C([O-])CCC(=O)[O-]
- 2-oxoglutarate (MNXM1368744; chebi:16810), C5H4O5, charge -2, SMILES O=C([O-])CCC(=O)C(=O)[O-]
- xanthine (MNXM174; chebi:17712), C5H4N4O2, charge 0, SMILES O=C1NC(=O)C2=C(NC=N2)N1
- O2 (MNXM735438; chebi:15379), O2, charge 0, SMILES O=O

The same reaction in each source database:
- KEGG: Xanthine + 2-Oxoglutarate + Oxygen <=> Urate + Succinate + CO2
- MetaCyc: xanthine + 2-oxoglutarate + dioxygen => urate + succinate + CO2
- Rhea: xanthine + 2-oxoglutarate + O2 = urate + succinate + CO2
- ModelSEED: O2 + 2-Oxoglutarate + XAN = CO2 + Succinate + Urate

Names: xanthine,2-oxoglutarate:oxygen oxidoreductase; xanthine dioxygenase
EC numbers: 1.14.11.48 (xanthine dioxygenase)
Source identifiers: KEGG R10920, MetaCyc RXN-15841, Rhea 43120, ModelSEED rxn40611
MetaNetX MNXR114231
